Regulator: MDFIC (MyoD family inhibitor domain containing)
Species: Homo sapiens
Database: CollecTRI2
Regulator class: candidate transcription cofactor
Content: signed links from curated resources and from text mining of abstracts (ExTRI2); counts in brackets are statements of an increase or a decrease

Activated targets (4):
- CTNNB1 (catenin beta 1): ExTRI2 (2 up, 0 down); PMID 31911618
- EPO (erythropoietin): ExTRI2; PMID 19041912
- HIC1 (HIC ZBTB transcriptional repressor 1): ExTRI2; PMID 32457453
- IFNG (interferon gamma): ExTRI2; PMID 19041912

Targets with no sign in the literature, given a positive sign by the database's default rules (7):
- CCND1 (cyclin D1): ExTRI2; PMID 36477537
- CCNT1 (cyclin T1): ExTRI2; PMID 12944466
- ITGB1 (integrin subunit beta 1): ExTRI2; PMID 35235341
- MYC (MYC proto-oncogene, bHLH transcription factor): ExTRI2; PMID 36477537, 37986912
- NOTCH1 (notch receptor 1): ExTRI2; PMID 37882064
- TERT (telomerase reverse transcriptase): ExTRI2; PMID 36477537
- VTN (vitronectin): ExTRI2; PMID 25181963
